# S-adenosyl-L-methionine:methylcob(III)alamin:gentamicin-A methyltransferase
KEGG reaction R11293

[Equation]
Gentamicin A + Methylcobalamin + S-Adenosyl-L-methionine + H+ + e- <=> Gentamicin X2 + Cob(II)alamin + 5'-Deoxyadenosine + L-Methionine

[Compounds]
  S-Adenosyl-L-methionine (C00019, C15H22N6O5S)
  L-Methionine (C00073, C5H11NO2S)
  H+ (C00080, H)
  Cob(II)alamin (C00541, C62H88CoN13O14P)
  Gentamicin A (C01917, C18H36N4O10)
  5'-Deoxyadenosine (C05198, C10H13N5O3)
  e- (C05359)
  Methylcobalamin (C06453, C63H91CoN13O14P)
  Gentamicin X2 (C17702, C19H38N4O10)

[Substrate-product pairs]
  Gentamicin A / Gentamicin X2 (RC03407)

[Pathways]
  Neomycin, kanamycin and gentamicin biosynthesis (map00524)
  Biosynthesis of secondary metabolites (map01110)

[Enzymes]
  (EC 2.1.1.-)

[Orthologs]
  cobalamin-dependent radical SAM methyltransferase (genD1, gtmI, K20593)
